alliin metabolism

12 reactions in ModelSEED biochemistry, ordered through shared intermediates.

1. RXN-8902.c (rxn25222): 4 prop-2-enethial <=> 2-vinyl-[4H]-1,3-dithin + 3-vinyl-[4H]-1,2-dithin
2. unnamed reaction (rxn41302): 2 prop-2-enethial <=> 2-vinyl-[4H]-1,3-dithin
3. unnamed reaction (rxn42454): H2O + GSH + Methacrylyl-CoA => CoA + H+ + 2-(glutathion-S-yl)-2-carboxypropane. dG'0 -13.1 +/- 0.8 kcal/mol (eQuilibrator)
4. unnamed reaction (rxn43058): H+ + Acceptor + 2-(glutathion-S-yl)-2-carboxypropane <=> CO2 + Donor-H2 + 2-(glutathion-S-yl)-propene
5. unnamed reaction (rxn44962): H2O + 2-(glutathion-S-yl)-propene <=> Glycine + gamma-L-glutamyl-[(S)-allyl]-L-cysteine. dG'0 -2.5 +/- 0.6 kcal/mol (eQuilibrator)
6. unnamed reaction (rxn44425): H2O + gamma-L-glutamyl-[(S)-allyl]-L-cysteine <=> L-Glutamate + S-Allyl-L-cysteine. dG'0 -3.5 +/- 0.7 kcal/mol (eQuilibrator)
7. RXN-8905.c (rxn25223): H2O + O2 + S-Allyl-L-cysteine <=> H2O2 + Alliin. EC 1.1.3.-, 1.8.3.-
8. RXN-8898.c (rxn25219): Alliin <=> Dehydroalanine + allylsulfenate. EC 4.4.1.4
9. 2-Aminoacrylate aminohydrolase (rxn14245): H2O + Dehydroalanine => NH3 + Pyruvate. EC 4.3.1.17
10. unnamed reaction (rxn48408): 2 prop-2-enethial => 3-vinyl-[4H]-1,2-dithin
11. RXN-8900.c (rxn25220): 2 allylsulfenate => H2O + Allicin
12. RXN-8901.c (rxn25221): allylsulfenate + prop-2-enethial => Allicin

Classes: Sulfur-Containing Secondary Compound Biosynthesis; Secondary Metabolite Biosynthesis

Contained in: superpathway of Allium flavor precursors